Type: protein
Organism: Homo sapiens

Targets:
- [this protein] up-regulates the activity of CDH1 by binding. PMID 17620337
- [this protein] up-regulates the activity of GABARAP by binding. PMID 30504823
- [this protein] up-regulates the activity of SPTBN1 by binding. PMID 17620337
- [this protein] up-regulates the quantity of DAG1 by relocalization. PMID 19109891
- [this protein] up-regulates the quantity of DMD by relocalization. PMID 19109891

Regulator: ANK3
Identifier: Q12955
Protein name: Ankyrin-3